Organism: Escherichia coli K-12
Assembly: Heterododecamer

Components:
- biotin (CHEBI:15956), 4 copies
- zinc(2+) (CHEBI:29105), 2 copies
- accD (Acetyl-coenzyme A carboxylase carboxyl transferase subunit beta, UniProt P0A9Q5), 2 copies
- accA (Acetyl-coenzyme A carboxylase carboxyl transferase subunit alpha, UniProt P0ABD5), 2 copies
- accB (Biotin carboxyl carrier protein of acetyl-CoA carboxylase, UniProt P0ABD8), 4 copies
- accC (Biotin carboxylase, UniProt P24182), 4 copies

EC: 6.3.4.14, 6.4.1.2
Evidence: biological system reconstruction evidence based on inference from background scientific knowledge used in manual assertion (ECO:0005547)
References: PMID 22869039

Complex: Acetyl-CoA carboxylase complex
Complex Portal accession: CPX-3206
Also called: ACC complex; Biotin-dependent acetyl-coenzyme A carboxylase complex; ACCase complex

Biotin-dependent, multifunctional enzyme that catalyzes the first committed step in fatty acid synthesis.The overall reaction is the biotin-dependent carboxylation of acetyl-CoA to form malonyl-CoA. The first half-reaction catalyzed by biotin carboxylase, is an ATP-dependent carboxylation of biotin, which is covalently attached to biotin carboxyl carrier protein. The second half-reaction, catalyzed by carboxyl transferase, transfers the activated carboxyl group from carboxy-biotin to acetyl-CoA to form malonyl-CoA.

Properties: Interactions among the components of the functional complex are weak, and upon cell lysis, they readily dissociate into stable carboxyl transferase and biotin carboxylase components plus a metastable complex of a biotin carboxylase dimer with four biotin carboxyl carrier protein molecules.

Gene Ontology: biotin carboxylase activity (GO:0004075); acetyl-CoA carboxylase activity (GO:0003989); malonyl-CoA biosynthetic process (GO:2001295); acetyl-CoA carboxylase complex (GO:0009317); ATP binding (GO:0005524); fatty acid biosynthetic process (GO:0006633)